References for The Tentonin or TMEM150 (TMEM150) Family (TC 1.A.154)
============================================================

Anderson, E.O., E.R. Schneider, J.D. Matson, E.O. Gracheva, and S.N. Bagriantsev. (2018). TMEM150C/Tentonin3 Is a Regulator of Mechano-gated Ion Channels. Cell Rep 23: 701-708.
Hong, G.S., B. Lee, J. Wee, H. Chun, H. Kim, J. Jung, J.Y. Cha, T.R. Riew, G.H. Kim, I.B. Kim, and U. Oh. (2016). Tentonin 3/TMEM150c Confers Distinct Mechanosensitive Currents in Dorsal-Root Ganglion Neuron.s with Proprioceptive Function. Neuron. 91: 107-118.
Kang, H. and C.J. Lee. (2024). Transmembrane proteins with unknown function (TMEMs) as ion channels: electrophysiological properties, structure, and pathophysiological roles. Exp Mol Med 56: 850-860.
Ojeda-Alonso, J., V. Bégay, J.A. Garcia-Contreras, A.F. Campos-Pérez, B. Purfürst, and G.R. Lewin. (2022). Lack of evidence for participation of TMEM150C in sensory mechanotransduction. J Gen Physiol 154:.
Pak, S., H. Ryu, S. Lim, T.L. Nguyen, S. Yang, S. Kang, Y.G. Yu, J. Woo, C. Kim, C. Fenollar-Ferrer, J.N. Wood, M.O. Lee, G.S. Hong, K. Han, T.S. Kim, and U. Oh. (2024). Tentonin 3 is a pore-forming subunit of a slow inactivation mechanosensitive channel. Cell Rep 43: 114334.